Reaction: hexadecanoyl-CoA (MNXM1106160) + 2 Ferrocytochrome b5 (MNXM726616) + O2 (MNXM735438) = (6Z)-hexadecenoyl-CoA (MNXM146466) + 2 Ferricytochrome b5 (MNXM726598) + 2 H2O (WATER)
Not balanced or not checked.
Compounds:
- hexadecanoyl-CoA (MNXM1106160; chebi:57379), C37H62N7O17P3S, charge -4, SMILES CCCCCCCCCCCCCCCC(=O)SCCNC(=O)CCNC(=O)[C@H](O)C(C)(C)COP(=O)([O-])OP(=O)([O-])OC[C@H]1O[C@@H](N2C=NC3=C2N=CN=C3N)[C@H](O)[C@@H]1OP(=O)([O-])[O-]
- Ferrocytochrome b5 (MNXM726616; keggC:C00999)
- O2 (MNXM735438; chebi:15379), O2, charge 0, SMILES O=O
- (6Z)-hexadecenoyl-CoA (MNXM146466; chebi:74339), C37H60N7O17P3S, charge -4, SMILES CCCCCCCCC/C=C\CCCCC(=O)SCCNC(=O)CCNC(=O)[C@H](O)C(C)(C)COP(=O)([O-])OP(=O)([O-])OC[C@H]1O[C@@H](N2C=NC3=C2N=CN=C3N)[C@H](O)[C@@H]1OP(=O)([O-])[O-]
- Ferricytochrome b5 (MNXM726598; keggC:C00996)
- H2O (WATER; mnx:WATER), H2O, charge 0, SMILES [H]O[H]

The same reaction in each source database:
- KEGG: Palmitoyl-CoA + 2 Ferrocytochrome b5 + Oxygen + 2 H+ <=> Sapienoyl-CoA + 2 Ferricytochrome b5 + 2 H2O

Names: palmitoyl-CoA,ferrocytochrome-b5:oxygen oxidoreductase (6,7 cis-dehydrogenating); acyl-CoA 6-desaturase
EC numbers: 1.14.19.3 (acyl-CoA 6-desaturase)
Source identifiers: KEGG R12172
MetaNetX MNXR163687
